Text mining of the figure suggests these Homo sapiens genes: TREX1, IRF3, TBK1, RELA

Caption: cGAS is an innate immune sensor that recognizes a diverse array of cytosolic dsDNA, which includes DNA with viral, apoptotic, exosomal, mitochondrial, micronuclei, and retroelement origins. cGAS oligomerizes with dsDNA in a 2:2 complex. The interaction of cGAS with DNA induces the formation of liquid droplets through phase transition, in which cGAS exerts its catalytic role to generate the second messenger 2’,3’-cGAMP. The presence of cGAMP stimulates STING at the ER, which undergoes higher-ordered tetramerization. STING translocates from the ER to Golgi compartments and is palmitoylated. STING serves as a signaling platform for TBK1 and IKK. TBK1 phosphorylates STING, which in turn recruits IRF3 for TBK1-mediated phosphorylation. Activated IRF3 dimerizes and translocates to the nucleus. IKK-mediated phosphorylation of the inhibitory IκB protein licenses nuclear entry of p50-RelA. Together with IRF3 in the nucleus, p50-RelA dimers stimulate the transcriptional expression of interferon and other immune-stimulatory genes. Artwork by Terry Helms, Graphics Department, MSKCC.
Paper: The cytosolic DNA-sensing cGAS-STING pathway in cancer. John Kwon, et al. Cancer Discov. ;10(1):26-39. PMC7151642, F1
Pathway figure: cGAS-STING signaling in immunity
